MNXR150911: geranylgeranyl-diphosphate diphosphate-lyase (cyclooctat-9-en-7-ol-forming)

Reaction: diphosphate + Cyclooctat-9-en-7-ol = (2E,6E,10E)-geranylgeranyl diphosphate + H2O
Mass and charge balanced.
Compounds:
- diphosphate (MNXM11; chebi:33019), HO7P2, charge -3, SMILES [H]OP(=O)([O-])OP(=O)([O-])[O-]
- Cyclooctat-9-en-7-ol (MNXM728777; keggC:C20834), C20H34O, charge 0, SMILES CC(C)[C@@H]1CC[C@@]2(C)C[C@H]3[C@@H](C)CC[C@@H]3[C@](C)(O)C/C=C/12
- (2E,6E,10E)-geranylgeranyl diphosphate (MNXM728266; chebi:58756), C20H33O7P2, charge -3, SMILES CC(C)=CCC/C(C)=C/CC/C(C)=C/CC/C(C)=C/COP(=O)([O-])OP(=O)([O-])[O-]
- H2O (WATER; mnx:WATER), H2O, charge 0, SMILES [H]O[H]
EC numbers: 4.2.3.146 (cyclooctat-9-en-7-ol synthase)

The same reaction in each source database:
- KEGG R10763 (geranylgeranyl-diphosphate diphosphate-lyase (cyclooctat-9-en-7-ol-forming)): Geranylgeranyl diphosphate + H2O <=> Cyclooctat-9-en-7-ol + Diphosphate
